A human disease entry

[Genes]
- IL11RA (interleukin 11 receptor subunit alpha)

[Pathways]
- JAK-STAT signaling pathway (hsa04630)
- Cytokine-cytokine receptor interaction (hsa04060)

The disease described above: Craniosynostosis and dental anomalies
KEGG disease H02254
Category: Congenital malformation

Craniosynostosis and dental anomalies (CRSDA) is an autosomal recessive form of craniosynostosis associated with delayed tooth eruption, maxillary hypoplasia, supernumerary teeth, and digit abnormalities. It was reported that affected children harbored mutations in IL11RA encoding interleukin 11 receptor, alpha. It has been suggested that IL11 signaling is essential for the normal development of craniofacial bones and teeth and that its function is to restrict suture fusion and tooth number.

[Classification]
- Human diseases in ICD-11 classification > 20 Developmental anomalies > Multiple developmental anomalies or syndromes > LD24  Syndromes with skeletal anomalies as a major feature

[Cross-references]
- ICD-11: LD24.GY
- MeSH: C564700
- OMIM: 614188

[References]
- Nieminen P et al. Inactivation of IL11 signaling causes craniosynostosis, delayed tooth eruption, and supernumerary teeth. Am J Hum Genet 89:67-81 (2011) doi:10.1016/j.ajhg.2011.05.024
